Cxcr6 (MGI:MGI:1934582)
Organism: Mus musculus
Type: Gene Ontology causal activity model

Annotated activities:
- Cxcr6 has C-X-C chemokine receptor activity [direct assay: PMID 11017100]